EC 3.4.17.17: tubulinyl-Tyr carboxypeptidase (BRENDA)
Reaction: Cleavage of the -Glu!Tyr bond to release the C-terminal tyrosine residue from the native tyrosinated tubulin. Inactive on Z-Glu-Tyr
Class: Hydrolases > Acting on peptide bonds (peptidases) > Metallocarboxypeptidases
Synonyms: AGBL4, brain I carboxypeptidase, carboxypeptidase, tubulin-tyrosine, carboxypeptidase-tubulin, MAP1B, microtubule-associated protein 1B, nervous system nuclear protein induced by axotomy, Nna1-like peptidase, soluble carboxypeptidase, TCP, TTCPase, tubulin carboxypeptidase, tubulin-tyrosine carboxypeptidase, tubulinyltyrosine carboxypeptidase, tyrosinotubulin carboxypeptidase, tyrosyltubulin carboxypeptidase

Protein in Gallus gallus: studied in [Argarana 1980, Argarana 1981, Barra 1982]
Substrates and products in Gallus gallus: tyrosinated tubulin + H2O -> tubulin + Tyr [Argarana 1980, Argarana 1981, Barra 1982]
Metals and ions in Gallus gallus: Mg2+ (activates, maximal activation at 4-6 mM) [Barra 1982]
Activators (+) in Gallus gallus: putrescine (maximal stimulation at 6 mM) [Barra 1982]; spermidine (stimulates, maximal stimulation at 1 mM, inhibition above) [Barra 1982]; spermine (maximal stimulation at 0.06 mM) [Barra 1982]
Inhibitors (-) in Gallus gallus: (CH3)2SO [Argarana 1980]; 2-mercaptoethanol [Argarana 1980]; benzyloxycarbonyl-Glu-Phe [Argarana 1980]; Benzyloxycarbonyl-Glu-Tyr [Argarana 1980]; EDTA [Argarana 1980]; iodoacetate [Argarana 1980]; MgCl2 [Argarana 1980]; N-Carbobenzoxy dipeptides [Argarana 1980]; phenylacetate [Argarana 1980]; ZnCl2 [Argarana 1980]; Brain soluble RNA [Argarana 1981]; proteoglycan [Argarana 1981]; putrescine (inhibition above 6 mM) [Barra 1982]; spermidine (inhibition above 1 mM) [Barra 1982]; spermine (above 0.06 mM) [Barra 1982]
Source tissue in Gallus gallus: brain [Argarana 1980, Argarana 1981, Barra 1982]
Molecular weight in Gallus gallus: 90000 Da (gel filtration) [Argarana 1980]
Stability in Gallus gallus: very unstable in purified preparation [Argarana 1980]

Protein in Mus musculus: studied in [Utreras 2008]
Substrates and products in Mus musculus: alpha-tubulin + H2O -> detyrosinated tubulin + Tyr (MAP1B regulates tyrosination of alpha-tubulin in neuronal microtubules) [Utreras 2008]
Activators (+) in Mus musculus: MAP1B heavy chain may enhance TTL activity. Interaction between microtubule-associated protein 1B and TTL is not regulated by MAP1B phosphorylation [Utreras 2008]
Inhibitors (-) in Mus musculus: neurons lacking MAP1B, when exposed to drugs that reversibly depolymerize microtubules, do not fully recover tyrosinated microtubules upon drug removal. The microtubule-depolymerizing drug nocodazole does not affect MAP1B-TTL interaction. GST-TTL is able to pull down MAP1B, whereas GST itself does not [Utreras 2008]
Localisation in Mus musculus: microtubule [Utreras 2008]
Source tissue in Mus musculus: hippocampus [Utreras 2008]; neuroblastoma cell (N2a cells, high level of MAP1B expression) [Utreras 2008]; neuron [Utreras 2008]
Variants in Mus musculus: MAP1B mutant, loss of MAP1B is deleterious for the efficient tyrosination of microtubules both in vitro and in vivo [Utreras 2008]
Cloning in Mus musculus: expression of TTL together with different MAP1B constructs (full-length MAP1B, MAP1B heavy chain and MAP1B light chain 1) in COS-7 cells [Utreras 2008]
Application in Mus musculus: interaction between MAP1B and TTL may have relevance to the dynamics of microtubule assembly and thus neuronal migration and axonogenesis [Utreras 2008]
Names used in Mus musculus: MAP1B [Utreras 2008]; microtubule-associated protein 1B [Utreras 2008]

Protein in Caenorhabditis elegans: studied in [Rodriguez de la Vega 2007]
Substrates and products in Caenorhabditis elegans: may have the ability to remove C-terminal Tyr residues from proteins based on both its substrate binding pocket and the loops surrounding the active site pocket. Has enzymatic activity toward small peptides that contain C-terminal hydrophobic groups [Rodriguez de la Vega 2007]
Metals and ions in Caenorhabditis elegans: Zn2+ (zinc ligands) [Rodriguez de la Vega 2007]
Activators (+) in Caenorhabditis elegans: ADP [Rodriguez de la Vega 2007]; ATP [Rodriguez de la Vega 2007]
Inhibitors (-) in Caenorhabditis elegans: enzymatic activity is salt-inactivated [Rodriguez de la Vega 2007]; Z-Glu-Tyr [Rodriguez de la Vega 2007]
Localisation in Caenorhabditis elegans: cytosol [Rodriguez de la Vega 2007]
Cloning in Caenorhabditis elegans: AGBL4 expressed as a fusion protein with a thrombin-cleavable His-tag and a factor Xa-cleavable S-tag at the N-terminus in Escherichia coli BL21-Gold(DE3) cells [Rodriguez de la Vega 2007]
Application in Caenorhabditis elegans: link between tubulinyl-Tyr carboxypeptidase and Nna1-like proteins [Rodriguez de la Vega 2007]
Names used in Caenorhabditis elegans: AGBL4 [Rodriguez de la Vega 2007]; nervous system nuclear protein induced by axotomy [Rodriguez de la Vega 2007]; Nna1-like peptidase [Rodriguez de la Vega 2007]

Protein in Homo sapiens: studied in [Fonrose 2007, Vassal 2006]
Substrates and products in Homo sapiens: alpha-tubulin + H2O -> detyrosinated tubulin + Tyr [Fonrose 2007]; alpha-tubulin + H2O -> detyrosinated tubulin + Tyr (carboxy-terminal tyrosine of alpha-tubulin is removed by TCP and readded by tubulin tyrosine ligase (TTL)) [Vassal 2006]
Inhibitors (-) in Homo sapiens: cnicin [Fonrose 2007]; ID3 (monoclonal antibody directed against the active site of TTL) [Fonrose 2007]; dihydroparthenolide, costunolide and sulindac have no effect on TCP activity. Compounds from Vernonia perrottetii show potent TCP inhibitory activity [Fonrose 2007]; parthenolide (efficiently inhibits. Inhibition of TCP activity is independent of NF-kappaB inhibition; inhibition of tubulin carboxypeptidase could be one of the mechanisms underlying the anticancer properties of parthenolide) [Fonrose 2007]
Source tissue in Homo sapiens: HeLa cell [Fonrose 2007, Vassal 2006]
Application in Homo sapiens: medicine (TCP may be a target for developing novel therapeutic strategies against advanced stages of cancers. Inhibitors of TCP, by reversing abnormal detyrosinated tubulin accumulation in tumor cells, may impair tumor progression) [Fonrose 2007]; cell-based assay for anti-microtubule compounds suitable for automation, based on the substrate properties of the tubulin-modifying enzymes TCP and TTL involved in the tubulin tyrosination cycle. Assay allows the identification, in a single screening campaign, of both microtubule-destabilizing and microtubule-stabilizing agents [Vassal 2006]
Names used in Homo sapiens: TCP [Fonrose 2007, Vassal 2006]; tubulin carboxypeptidase [Fonrose 2007, Vassal 2006]

Protein in Rattus norvegicus: studied in [Arce 1983, Weizetfel 1989, Lopez 1990]
Substrates and products in Rattus norvegicus: tyrosinated tubulin + H2O -> tubulin + Tyr [Arce 1983, Lopez 1990]; tyrosinated tubulin + H2O -> tubulin + Tyr (integrity of tubulin not required, optimal activity depends mainly on the accessibility of the C-terminal end of alpha-tubulin) [Weizetfel 1989]
Inhibitors (-) in Rattus norvegicus: chondroitin sulfate [Lopez 1990]; heparin (polylysine counteracts) [Lopez 1990]; Polyadenylic acid [Lopez 1990]; Polyglutamic acid [Lopez 1990]
Source tissue in Rattus norvegicus: brain [Arce 1983, Weizetfel 1989, Lopez 1990]
Stability in Rattus norvegicus: heparin protects against inactivation [Lopez 1990]

Protein in Bos taurus: studied in [Kumar 1981, Modesti 1986]
Substrates and products in Bos taurus: tyrosinated tubulin + H2O -> tubulin + Tyr (polymerized tubulin preferred) [Kumar 1981]; tyrosinated tubulin + H2O -> tubulin + Tyr [Modesti 1986]
Inhibitors (-) in Bos taurus: not inhibited by peptides and proteins with COOH-terminal tyrosine [Kumar 1981]; myelin basic protein [Modesti 1986]
Source tissue in Bos taurus: brain [Kumar 1981, Modesti 1986]

References:
[Arce 1983] Arce, C.A.; Barra, H.S. Association of tubulinyl-tyrosine carboxypeptidase with microtubules (1983), FEBS Lett., 157, 75-78.
[Argarana 1980] Argarana, C.E.; Barra, H.S.; Caputto, R. Tubulinyl-tyrosine carboxypeptidase from chicken brain: properties and partial purification (1980), J. Neurochem., 34, 114-118.
[Argarana 1981] Argarana, C.E.; Barra, H.S.; Caputto, R. Inhibition of tubulinyl-tyrosine carboxypeptidase by brain soluble RNA and proteoglycan (1981), J. Biol. Chem., 256, 827-830.
[Kumar 1981] Kumar, N.; Flavin, M. Preferential action of a brain detyrosinolating carboxypeptidase on polymerized tubulin (1981), J. Biol. Chem., 256, 7678-7686.
[Weizetfel 1989] Weizetfel, J.C.; Argarana, C.E.; Beltramo, D.M.; Barra, H.S. The integrity of tubulin molecule is not required for the activity of tubulin carboxypeptidase (1989), Biochem. Biophys. Res. Commun., 159, 770-776.
[Modesti 1986] Modesti, N.M.; Barra, H.S. The interaction of myelin basic protein with tubulin and the inhibition of tubulin carboxypeptidase activity (1986), Biochem. Biophys. Res. Commun., 136, 482-489.
[Barra 1982] Barra, H.S.; Argarana, C.E. Activation of tubulinyl-tyrosine carboxypeptidase by spermine, spermidine and putrescine (1982), Biochem. Biophys. Res. Commun., 108, 654-657.
[Lopez 1990] Lopez, R.A.; Arce, C.A.; Barra, H.S. Effect of polyanions and polycations on detyrosination of tubulin and microtubules at steady state (1990), Biochim. Biophys. Acta, 1039, 209-217.
[Fonrose 2007] Fonrose, X.; Ausseil, F.; Soleilhac, E.; Masson, V.; David, B.; Pouny, I.; Cintrat, J.C.; Rousseau, B.; Barette, C.; Massiot, G.; Lafanechere, L. Parthenolide inhibits tubulin carboxypeptidase activity (2007), Cancer Res., 67, 3371-3378.
[Utreras 2008] Utreras, E.; Jimenez-Mateos, E.M.; Contreras-Vallejos, E.; Tortosa, E.; Perez, M.; Rojas, S.; Saragoni, L.; Maccioni, R.B.; Avila, J.; Gonzalez-Billault, C. Microtubule-associated protein 1B interaction with tubulin tyrosine ligase contributes to the control of microtubule tyrosination (2008), Dev. Neurosci., 30, 200-210.
[Rodriguez de la Vega 2007] Rodriguez de la Vega, M.; Sevilla, R.G.; Hermoso, A.; Lorenzo, J.; Tanco, S.; Diez, A.; Fricker, L.D.; Bautista, J.M.; Aviles, F.X. Nna1-like proteins are active metallocarboxypeptidases of a new and diverse M14 subfamily (2007), FASEB J., 21, 851-865.
[Vassal 2006] Vassal, E.; Barette, C.; Fonrose, X.; Dupont, R.; Sans-Soleilhac, E.; Lafanechere, L. Miniaturization and validation of a sensitive multiparametric cell-based assay for the concomitant detection of microtubule-destabilizing and microtubule-stabilizing agents (2006), J. Biomol. Screen., 11, 377-389.